# cob(II)alamin:NADP+ oxidoreductase
KEGG reaction R00107
Also called: NADPH:aquacob(III)alamin oxidoreductase

[Equation]
NADPH + 2 Aquacob(III)alamin <=> NADP+ + 2 Cob(II)alamin + 2 H2O + H+

[Substrate-product pairs]
NADPH / NADP+ (RC00001)
Cob(II)alamin / Aquacob(III)alamin (RC00220)

[Pathways]
Porphyrin and chlorophyll metabolism (map00860)
Metabolic pathways (map01100)

[Orthologs]
pyruvate dehydrogenase (NADP+) (PNO, K21682)

[Cross-references]
RHEA: 20755
